ST6GALNAC4 (Homo sapiens): relations recorded in KEGG
These relations were computed from reaction records, so a cited paper may support only one of the underlying steps.

ST6GALNAC4 catalyses a step that follows the step catalysed by ADPRM; ENTPD3.